MAP3K11 (mitogen-activated protein kinase kinase kinase 11)
Signalling relations curated in SPIKE. Organism: Homo sapiens.

- Member of: MLKs (family)
- Upstream: Akt inhibits (-) MAP3K11 [Park 2002, PMID 11707464]
- Interacts with: COPS5 (Y2H) [PMID 20936779]; GCK (IP) [PMID 11784851]; MAP4K2 (Y2H) [PMID 17145710]